MNXR189276: SPL

Reaction: (5R)-5,6-dihydro-5-(thymidin-7-yl)thymidine (in DNA) = two adjacent thymidines in DNA
Mass and charge balanced.
EC numbers: 4.1.99.14 (spore photoproduct lyase)

The same reaction in each source database:
- ModelSEED rxn21352 (SPL; RXN-11051.c; SAM; SP lyase; SplB; SplG; spore photoproduct lyase; spore photoproduct pyrimidine-lyase): (5R)-5,6-dihydro-5-(thymidin-7-yl)thymidine (in DNA) = thymidylyl-(3'-5')-thymidylate (in DNA)
